Reaction: Plastoquinol (MNXM145595) [side 1] + 2 an oxidized ferredoxin [iron-sulfur] cluster (MNXM178) [side 2] = Plastoquinone (MNXM145596) [side 1] + 2 a reduced ferredoxin [iron-sulfur] cluster (MNXM169) [side 2]
Not balanced or not checked. Transport between compartments.
Compounds:
- Plastoquinol (MNXM145595; biggM:pqh2)
- an oxidized ferredoxin [iron-sulfur] cluster (MNXM178; metacycM:Oxidized-ferredoxins), Fe2S2*8, charge 2, SMILES [*][*][Fe+3]1([*][*])[S-2][Fe+3]([*][*])([*][*])[S-2]1
- Plastoquinone (MNXM145596; biggM:pq)
- a reduced ferredoxin [iron-sulfur] cluster (MNXM169; metacycM:Reduced-ferredoxins), Fe2S2*8, charge 1, SMILES [*][*][Fe+2]1([*][*])[S-2][Fe+3]([*][*])([*][*])[S-2]1

The same reaction in each source database:
- BiGG: Plastoquinol [u] + 2 Oxidized ferredoxin [chloroplast] = Plastoquinone [u] + 2 Reduced ferredoxin [chloroplast] + 2 H+ [chloroplast]
- BiGG: Plastoquinol [u] + 2 Oxidized ferredoxin [cytosol] = 2 H+ [cytosol] + 2 Reduced ferredoxin [cytosol] + Plastoquinone [u]

Names: Cyclic electron flow; Cyclic Electron Flow

Source identifiers: BiGG CEF_h, BiGG FQR
MetaNetX MNXR99635
